Regulon: PurR regulon
Species: Staphylococcus aureus subsp. aureus N315
Database: RegPrecise 3
Biological process: Purine metabolism
Effector: 5-phosphoribosyl 1-pyrophosphate
Regulator family: PurR
Regulator locus tag: SA0454
Regulog: PurR - Staphylococcaceae
Regulator type: Transcription factor
Regulation mode: repressor
Size: 14 genes in 4 operons
Method: comparative genomics reconstruction; positions are relative to the first gene's start codon

Regulated operons:
Operon purE-purK-purC-purS-purQ-purL-purF-purM-purN-purH-purD
  Site: AAAAGACGTAAATT-(18)-AAAGTTCGATTTTT at -136 (score 9.3)
  purE (SA0916): phosphoribosylaminoimidazole carboxylase catalytic subunit
  purK (SA0917): phosphoribosylaminoimidazole carboxylase (EC:4.1.1.21)
  purC (SA0918): phosphoribosylaminoimidazole-succinocarboxamide synthase (EC:6.3.2.6)
  purS (SA0919): phosphoribosylformylglycinamidine synthase, PurS protein
  purQ (SA0920): phosphoribosylformylglycinamidine synthase I (EC:6.3.5.3)
  purL (SA0921): phosphoribosylformylglycinamidine synthase II (EC:6.3.5.3)
  purF (SA0922): amidophosphoribosyltransferase (EC:2.4.2.14)
  purM (SA0923): phosphoribosylformylglycinamidine cyclo-ligase (EC:6.3.3.1)
  purN (SA0924): phosphoribosylglycinamide formyltransferase (EC:2.1.2.2)
  purH (SA0925): phosphoribosylaminoimidazolecarboxamide formyltransferase (EC:2.1.2.3), IMP cyclohydrolase (EC:3.5.4.10)
  purD (SA0926): phosphoribosylamine--glycine ligase (EC:6.3.4.13)
Operon purB
  Site: TAAAAACGAACTTT-(18)-AATGTTCTGTTTTT at -82 (score 8.4)
  purB (SA1724): adenylosuccinate lyase (EC:4.3.2.2)
Operon purA
  Site: AATGATTTTTCTTT-(17)-AATGTTCGATTTTT at -114 (score 7.8)
  purA (SA0016): adenylosuccinate synthase (EC:6.3.4.4)
Operon folD
  Site: AAAAATCGAACTTT-(18)-AATTTACGTCTTTT at -110 (score 9.2)
  folD (SA0915): methylenetetrahydrofolate dehydrogenase (EC:1.5.1.5), methenyltetrahydrofolate cyclohydrolase (EC:3.5.4.9)
